Organism: Homo sapiens
Source: ICELLNET v2

Ligand -> receptor pairs (+ joins subunits):
- HLA-C -> KIR2DL1 (PMID 11955593, 15580655)
- HLA-C -> KIR2DL2 (PMID 11955593, 15580655)
- HLA-C -> KIR2DL3 (PMID 11955593, 15580655)
- HLA-G -> KIR2DL4 (PMID 17056715, 11955593, 15580655)
- HLA-F -> KIR3DL1 (PMID 27455421)
- HLA-B -> KIR3DL1 (PMID 11955593, 15580655)
- HLA-A -> KIR3DL1 (PMID 25480565)
- HLA-B -> KIR3DL2 (PMID 23440420)
- HLA-F -> KIR3DL2 (PMID 27455421)
- HLA-A -> KIR3DL2 (PMID 25480565)
- TAFA2 -> KIR3DL3 (PMID 36178190)

Ligand-side genes: HLA-A (HLA class I histocompatibility antigen, A alpha chain); HLA-B (HLA class I histocompatibility antigen, B alpha chain); HLA-C (HLA class I histocompatibility antigen, C alpha chain); HLA-F (HLA class I histocompatibility antigen, alpha chain F); HLA-G (HLA class I histocompatibility antigen, alpha chain G); TAFA2 (Chemokine-like protein TAFA-2)
Receptor genes: KIR2DL1 (Killer cell immunoglobulin-like receptor 2DL1); KIR2DL2 (Killer cell immunoglobulin-like receptor 2DL2); KIR2DL3 (Killer cell immunoglobulin-like receptor 2DL3); KIR2DL4 (Killer cell immunoglobulin-like receptor 2DL4); KIR3DL1 (Killer cell immunoglobulin-like receptor 3DL1); KIR3DL2 (Killer cell immunoglobulin-like receptor 3DL2); KIR3DL3 (Killer cell immunoglobulin-like receptor 3DL3)

Signalling family: Checkpoint: KIR